On the Crucial Cerebellar Wound Healing-Related Pathways and Their Cross-Talks after Traumatic Brain Injury in Danio rerio
On the Crucial Cerebellar Wound Healing-Related Pathways and Their Cross-Talks after Traumatic Brain Injury in Danio rerio . Chia-Chou Wu, et al. PLoS One. 2014;9(6):e97902. PMC4057083, F8

(A) Pathways shown in blocks were enriched in the sub-networks (Fig. 7). Their cross-talks were observed in the cerebellar wound healing PPI network of zebrafish (solid arrows indicate cross-talks involving proteins in groups A, N, and P; dashed arrows indicate cross-talks involving proteins not in these groups). To establish cell communication and defense mechanisms (inflammation and immune response) after brain injury, cell communication was related to neurotransmitter-related pathways (through AP2 and AN2), the axon guidance pathway (through NP4 indirectly), and itself (through AN1). Defense mechanisms were related to the cell cycle pathway (through AP1), neurotransmitter-related pathways (through AN2), the cell communication pathway (through NP2), and neurodegenerative diseases (through NP2). Cell cycle pathways also interacted with gene regulation pathways through NP3 indirectly. (B) The cross-talks are found among pathways of inflammation, neurogenesis, and angiogenesis in cerebellar wound healing process. Inflammation is mediated by chemokine signaling pathway. New neural and vascular cells generation is mediated by PI3K-AKT signaling pathway and axon guidance pathway. PI3K in chemokine signaling pathway also regulates the PI3K-AKT signaling pathway and axon guidance pathway. PAK2 in axon guidance pathway also maintains the stability of vascular.

Candidate Homo sapiens genes, from OCR of the figure and alias matching: CCR7, CXCR3, FGFR1, FGFR2, NGFR, FGFR3, PDGFRB, PLXNA3, CHRM2, CXCR4, JAK3, JAK2, GRB2, PAK2
